Pathway figure: Statins inhibit mevalonate pathway and RhoA and Ras activation
Paper: Molecular and Immunomodulatory Mechanisms of Statins in Inflammation and Cancer Therapeutics with Emphasis on the NF-κB, NLRP3 Inflammasome, and Cytokine Regulatory Axes. Sara Khan, et al. Int J Mol Sci. 2025 Sep;26(17). PMC12428962, F3

Caption: Statins inhibit mevalonate pathway and RhoA and Ras activation. This diagram depicts the mevalonate pathway, detailing how the intermediates, GGPP and FPP, are utilized for activation of small G-proteins RhoA and Ras. HMG-CoA (1) is reduced to mevalonate (2), which leads to downstream conversion into non-steroidal isoprenoids (3), GGPP and FPP (4). RhoA and Ras become activated by these small G-proteins (4) via prenylation, specifically geranylgeranylation via GGPP and farnesylation via FPP. (5) These allow these molecules to be anchored to the cell’s inner membrane (6). The subsequent activation of several downstream signalling and outcomes, such as inflammation and cell progression (7), have been implicated in diseases such as diabetes, cancer, and more. Thus, by inhibiting the enzyme HMG-CoA, statins can inhibit the downstream cascade, allowing the attenuation of further signalling
